Reaction: NAD(P) (MNXM137) + (3R)-hydroxy-(11Z,14Z,17Z)-eicosatrienoyl-CoA (MNXM97394) = NAD(P)H (MNXM162231) + (11Z,14Z,17Z)-3-oxoeicosatrienoyl-CoA (MNXM97402)
Not balanced or not checked.

The same reaction in each source database:
- MetaCyc: (3R,11Z,14Z,17Z)-3-hydroxyicosatrienoyl-CoA + NAD(P)+ <= (11Z,14Z,17Z)-3-oxoicosatrienoyl-CoA + NAD(P)H + H+
- ModelSEED: NAD-P-OR-NOP + 3-hydroxy-eicosatrienoyl-CoA = H+ + NADH-P-OR-NOP + 3-oxo-eicosatrienoyl-CoA

Names: very-long-chain 3-oxoacyl-CoA reductase
EC numbers: 1.1.1.330 (very-long-chain 3-oxoacyl-CoA reductase)
Source identifiers: MetaCyc RXN-12994, ModelSEED rxn40562
MetaNetX MNXR117840
